MNXR121499: reaction in the MetaNetX namespace

Reaction: CO2 + 2-Oxo-7-methylthioheptanoic acid = 3-carboxy-7-(methylsulfanyl)-2-oxoheptanoate + 2 H(+)
Mass and charge balanced.
Compounds:
- CO2 (MNXM13; chebi:16526), CO2, charge 0, SMILES O=C=O
- 2-Oxo-7-methylthioheptanoic acid (MNXM3820; chebi:80968), C8H14O3S, charge 0, SMILES CSCCCCCC(=O)C(=O)O
- 3-carboxy-7-(methylsulfanyl)-2-oxoheptanoate (MNXM164246; metacycM:CPD-19490), C9H12O5S, charge -2, SMILES CSCCCCC(C(=O)[O-])C(=O)C(=O)[O-]
- H(+) (MNXM1; mnx:PROTON), H, charge 1, SMILES [H+]

The same reaction in each source database:
- MetaCyc RXN-18207: 3-carboxy-7-(methylsulfanyl)-2-oxoheptanoate + H+ => 7-(methylsulfanyl)-2-oxoheptanoate + CO2
- ModelSEED rxn41309: H+ + 3-carboxy-7-(methylsulfanyl)-2-oxoheptanoate = CO2 + 2-Oxo-7-methylthioheptanoic acid
